MNXR198721: N-cyclohexylformamide hydro-lyase

Reaction: cyclohexyl isocyanide(1+) + H2O = H(+) + N-cyclohexylformamide
Mass and charge balanced.
EC numbers: 4.2.1.103 (cyclohexyl-isocyanide hydratase)

The same reaction in each source database:
- ModelSEED rxn04023 (N-cyclohexylformamide hydro-lyase; N-cyclohexylformamide hydro-lyase (cyclohexyl-isocyanide-forming); R05771; cyclohexyl-isocyanide hydratase; isonitrile hydratase): H+ + N-Cyclohexylformamide = H2O + Cyclohexyl isocyanide
